A logical model

- gp80m_a: symbol S_76; in cytosol; initial 0; levels 0-1. Ligand-occupied gp80m [1]. Interleukin 6 receptor UniProt ID: P08887
- raf1: symbol S_77; in cytosol; initial 0; levels 0-1. v-Raf-1 murine leukemia viral oncogene homolog 1 UniProt ID: P04049 Gene Name: RAF1 Gene ID: 5894
- gab1_mem_p: symbol S_79; in cytosol; initial 0; levels 0-1. Y-phosphorylated Gab1 (membrane- bound) [1]. GRB2-associated binding protein 1 UniProt
- dum_gab1_kin_or_jak1_gab1_mem_p: symbol S_80; in cytosol; initial 0; levels 0-1. Dummy Species [1].
- stat1_ta: symbol S_81; in cytosol; initial 0; levels 0-1. Trans-activated STAT1 (S/Y phosphorylated) [1]. Signal transducer and activator of transcription 1 Uniport ID: P42224
- bad: symbol S_83; in cytosol; initial 0; levels 0-1. BCL2-associated agonist of cell death [Homo sapiens (human)]
- gsk3: symbol S_84; in cytosol; initial 0; levels 0-1. Glycogen synthase kinase 3 [Homo sapiens(human)] ?/? (species refers to both currently known isoforms)

Logical rules
- dum_cebp_saa: level 1 if S_21 = 1 or S_60 = 1; otherwise 0
   inputs: cebpd (activates), cebpb (activates)
   Cebpb and Cepbd can each activate dum_cebp_saa [1].
- gp80s_a: level 1 if S_50 = 1 and not (S_8 = 1); otherwise 0
   inputs: gp130s (inhibits), il6 (activates)
   IL6 activates gp80s_a. Gp130s is a negative regulator of gp80s_a and is dominant over IL6 [1].
- mtorc1: level 1 if S_33 = 1; otherwise 0
   inputs: mtor (activates)
   mTOR activates mtorc1 [1].
- erk12: level 1 if S_28 = 1; otherwise 0
   inputs: mek1 (activates)
   Mek1 activates erk12 [1].
- ras: level 1 if S_39 = 1 and not (S_53 = 1); otherwise 0
   inputs: grb2_sos (activates), ras_gap (inhibits)
   Grb2_sos activates Ras, while ras_gap inhibits Ras and is dominant over grb2_sos [1].
- gp130s: level 1 if not (S_15 = 1 or S_66 = 1) or not (S_66 = 1 or S_15 = 1); otherwise 0
   inputs: mk2 (inhibits), camk24 (inhibits)
   MK2 and camk24 are both inhibitors of gp130s [1].
- pro_hgf: level 1 if S_60 = 1 or S_21 = 1; otherwise 0
   inputs: cebpd (activates), cebpb (activates)
   CEBPB or CEBPD can each activate pro_hgf [1].
- tdum_socs1_vav: level 1 if S_57 = 1; otherwise 0
   inputs: socs1 (activates)
   Socs1 activates tdum_socs1_vav [1].
- mekk1: level 1 if S_71 = 1; otherwise 0
   inputs: rac1 (activates)
   Rac1 activates Mekk1 [1].
- irs1_ps: level 1 if S_6 = 1 or S_25 = 1; otherwise 0
   inputs: erk12 (activates), pkcd (activates)
   ERK12 and pckd can each independently activate irs1_ps [1].
- tdum_socs3_shp2: level 1 if S_44 = 1; otherwise 0
   inputs: socs3 (activates)
   SOCS3 activates tdum_socs3_shp2 [1].
- a2m_gfbg: level 1 if S_38 = 1 and not (S_86 = 1); otherwise 0
   inputs: stat3_ta (activates), nfkb (inhibits)
   Stat3_ta activates a2m_gfbg, while nfkb deactivates s2m_gfbg and is dominant over Stat3_ta [1].
- camk24: level 1 if S_64 = 1; otherwise 0
   inputs: cam_ca (activates)
   Cam_ca activates camk24 [1].
- dum_gp80_a_il6rc: level 1 if S_2 = 1 or S_76 = 1; otherwise 0
   inputs: gp80m_a (activates), gp80s_a (activates)
   Gp80m_a or gp80s_a can each independently activate dum_gp80_a_il6rc [1].
- mek4: level 1 if S_11 = 1; otherwise 0
   inputs: mekk1 (activates)
   Mekk1 activates mek4 [1].
- junb: level 1 if S_38 = 1; otherwise 0
   inputs: stat3_ta (activates)
   Stat3_ta is an activator of junb [1].
- vav: level 1 if S_48 = 1 and not (S_57 = 1); otherwise 0
   inputs: dum_il6rc_p_or_grb2_vav (activates), socs1 (inhibits)
   Dum_il6rc_p_or_grb2_vav is activated by vav and inhibited by SOCS1 [1].
- stat3_py: level 1 if S_24 = 1 and S_74 = 1 and not (S_43 = 1 or S_32 = 1 or S_72 = 1); otherwise 0
   inputs: shp2 (inhibits), shp2_a (inhibits), cyt_ptpe (inhibits), il6rc_p (activates), jak1 (activates)
   IL6rc_p and JAK1 are both required to activate stat3_py. Cyt_ptpe, SHP2, and SHP2_a are all inhibitors of stat3_py and are dominant over the activators [1].
- cebpd: level 1 if S_38 = 1; otherwise 0
   inputs: stat3_ta (activates)
   Stat3_ta activates cebpd [1].
- var_app: level 1 if S_21 = 1 or S_60 = 1; otherwise 0
   inputs: cebpd (activates), cebpb (activates)
   CEBPB or CEBPD can each independently activate var_app [1].
- il6rc: level 1 if S_82 = 1 and S_16 = 1; otherwise 0
   inputs: gp130m (activates), dum_gp80_a_il6rc (activates)
   Gp130m and dum_gp80_a_il6rc are both required for activation of il6rc [1].
- il6rc_p: level 1 if S_23 = 1 and S_74 = 1 and not (S_72 = 1 or S_32 = 1); otherwise 0
   inputs: shp2 (inhibits), il6rc (activates), shp2_a (inhibits), jak1 (activates)
   IL6rc and jak1 are both required to activate il6rc_p. Shp2 and shp2_a are both inhibitors of il6rc_p and are both dominant over the activators [1].
- pkcd: level 1 if S_17 = 1; otherwise 0
   inputs: mek4 (activates)
   MEK4 activates PCKD [1].
- tdum_shp2_stat3_py: level 1 if S_72 = 1 or S_32 = 1; otherwise 0
   inputs: shp2 (activates), shp2_a (activates)
   Shp2 and shp2_a can each independently activate tdum_shp2_stat3_py [1].
- mek6: level 1 if S_24 = 1; otherwise 0
   inputs: il6rc_p (activates)
   IL-6rc_p activated mek6 [1].
- mek1: level 1 if S_77 = 1; otherwise 0
   inputs: raf1 (activates)
   Raf1 is activates MEK1 [1].
- plcg: level 1 if S_79 = 1; otherwise 0
   inputs: gab1_mem_p (activates)
   Gab1_mem_p activates PLCg [1].
- pro_proliferative: level 1 if S_6 = 1 or S_55 = 1 or S_15 = 1 or S_38 = 1 or not (S_6 = 1 or S_55 = 1 or S_60 = 1 or S_15 = 1 or S_38 = 1 or S_73 = 1); otherwise 0
   inputs: erk12 (activates), p70s6k (activates), cebpb (inhibits), camk24 (activates), stat3_ta (activates), fkhr (inhibits)
   CAMK24, ERK12, p70s6k, and stat3_ta are all positive regulators of pro_proliferative and each are individually sufficient to activate pro_proliferative. FKHR and CEBPB are both negative regulators of pro_proliferative. CEBPB is not dominant over any activators, while FKHR are dominant over all positive regulators [1].
- shp2: level 1 if S_24 = 1 and S_74 = 1 and not (S_44 = 1 or S_78 = 1 or S_85 = 1); otherwise 0
   inputs: socs3 (inhibits), ros (inhibits), il6rc_p (activates), sirp1a (inhibits), jak1 (activates)
   IL6rc_p and jak1 are both required for activation of SHP2. SOCS3 is a negative regulator of SHP2 and is dominant over the positive regulators [1].
- anti_apoptotic: level 1 if S_38 = 1 and not (S_63 = 1 or S_83 = 1 or S_84 = 1); otherwise 0
   inputs: bad (inhibits), gsk3 (inhibits), stat3_ta (activates), casp9 (inhibits)
   STAT3_ta activates anti_apoptotic. Bad, Casp9, and gsk3 are all negative regulators of anti_apoptotic and are dominant over the activators [1].
- tdum_shp2_stat1_py: level 1 if S_72 = 1 or S_32 = 1; otherwise 0
   inputs: shp2 (activates), shp2_a (activates)
   Shp2 or shp2_a can each individually activate tdum_shp2_stat1_py [1].
- ir: level 1 if not (S_44 = 1 or S_57 = 1) or not (S_44 = 1 or S_57 = 1); otherwise 0
   inputs: socs3 (inhibits), socs1 (inhibits)
   SOCS1 and SOCS3 are both negative regulators of IR [1].
- saa: level 1 if S_1 = 1 and S_38 = 1 and S_86 = 1; otherwise 0
   inputs: dum_cebp_saa (activates), stat3_ta (activates), nfkb (activates)
   Nfkb, dum_cebp_saa, and stat3_ta are all required for saa activation [1].
- stat3_ta: level 1 if S_47 = 1 and S_20 = 1 and not (S_61 = 1 or S_4 = 1); otherwise 0
   inputs: pias3 (inhibits), stat3_py (activates), slim (inhibits), dum_mtorc1_or_pkcd_stat3_ta (activates)
   Stat3_ta is activated by the joint activity of dum_mtorc1_or_pkcd_stat3_ta and stat3_py. Pias3 and slim are each negative regulators of stat3_ta and are both dominant over the activators [1].
- grb2_sos: level 1 if S_24 = 1 or S_32 = 1; otherwise 0
   inputs: shp2 (activates), il6rc_p (activates)
   SHP2 and il6rc_p can each independently activate grb2_sos [1].
- p38: level 1 if S_27 = 1; otherwise 0
   inputs: mek6 (activates)
   MEK6 activates p38 [1].
- ip3: level 1 if S_30 = 1; otherwise 0
   inputs: plcg (activates)
   PLCg activates IP3 [1].
- stat1_py: level 1 if S_24 = 1 and S_74 = 1 and not (S_32 = 1 or S_43 = 1 or S_72 = 1); otherwise 0
   inputs: shp2 (inhibits), shp2_a (inhibits), il6rc_p (activates), cyt_ptpe (inhibits), jak1 (activates)
   IL6rc_p and Jak1 are both required to activate stat1_py. SHP2, SHP2_a, and cyt_ptpe are all inhibitors of stat1_py and are dominant over the activators [1].
- socs3: level 1 if S_6 = 1 or S_86 = 1 or S_38 = 1 or S_40 = 1; otherwise 0
   inputs: erk12 (activates), stat3_ta (activates), p38 (activates), nfkb (activates)
   ERK12, NFKB, p38, and stat3_ta are all positive regulators of SOCS3 and each are efficient to activate SOCS3 [1].
- dum_pkcd_camk24_stat1_ta: level 1 if S_15 = 1 or S_25 = 1; otherwise 0
   inputs: pkcd (activates), camk24 (activates)
   Camk24 or pkcd can each independently activate dum_pkcd_camk24_stat1_ta [1].
- dum_mtorc1_or_pkcd_stat3_ta: level 1 if S_3 = 1 or S_25 = 1; otherwise 0
   inputs: pkcd (activates), mtorc1 (activates)
   Mtorc1 or pkcd can each independently activate dum_mtorc1_or_pkcd_stat3_ta [1].
- dum_il6rc_p_or_grb2_vav: level 1 if S_39 = 1 or S_24 = 1; otherwise 0
   inputs: grb2_sos (activates), il6rc_p (activates)
   Grb2_sos or il6rc_p can each activate grb2_sos [1].
- gab1_mem: level 1 if S_39 = 1 or S_6 = 1 and S_75 = 1; otherwise 0
   inputs: pip3 (activates), grb2_sos (activates), erk12 (activates)
   Gab1_mem can be activated by the joint activity of erk12 and pip3. Alternately, Gab1_mem can be activated by grb2_sos [1].
- crp: level 1 if S_58 = 1 and S_38 = 1 and not (S_86 = 1); otherwise 0
   inputs: cfos (activates), stat3_ta (activates), nfkb (inhibits)
   link to IL-1: the transcriptional complex formation of cFOS:STAT3:HNF-1a (hepatocyte nuclear factor 1a) synergistically induces CRP gene expression in response to IL-(1+6) stimulation, whereas NF-?
- mtorc2: level 1 if S_33 = 1; otherwise 0
   inputs: mtor (activates)
   mTOR activates mtorc2 [1].
- ras_gap: level 1 if S_79 = 1 and not (S_72 = 1); otherwise 0
   inputs: gab1_mem_p (activates), shp2_a (inhibits)
   Ras_gap is activated by gab1_mem_p and deactivated by shp2_a [1].
- p70s6k: level 1 if S_68 = 1 or S_6 = 1 or S_3 = 1; otherwise 0
   inputs: erk12 (activates), akt (activates), mtorc1 (activates)
   Akt, ERK12 and mtorc1 are all activators of p70s6k and are each sufficient for activation [1].
- pi3k: level 1 if S_7 = 1 or S_79 = 1 and not (S_72 = 1); otherwise 0
   inputs: gab1_mem_p (activates), shp2_a (regulates), ras (activates)
   Ras can activate PI3K. Alternately, Gab1_mem_p can activate PI3K when SHP2_a is inactive [1].
- socs1: level 1 if S_38 = 1; otherwise 0
   inputs: stat3_ta (activates)
   Stat3_ta activates SOCS1 [1].
- cfos: level 1 if S_38 = 1; otherwise 0
   inputs: stat3_ta (activates)
   STAT3 activates cFos [1].
- tdum_shp2_il6rc_p: level 1 if S_72 = 1 or S_32 = 1; otherwise 0
   inputs: shp2 (activates), shp2_a (activates)
   Shp2 or shp2_a can each individually activate tdum_shp2_il6rc_p [1] .
- cebpb: level 1 if S_38 = 1 or S_40 = 1; otherwise 0
   inputs: stat3_ta (activates), p38 (activates)
   P38 or Stat3_ta can each independently activate cebpb [1].
- ca: level 1 if S_41 = 1; otherwise 0
   inputs: ip3 (activates)
   IP3 activates Ca [1].
- casp9: level 1 if not (S_68 = 1) or not (S_68 = 1); otherwise 0
   inputs: akt (inhibits)
   Akt is a negative regulator of CASP9 [1].
- cam_ca: level 1 if S_62 = 1; otherwise 0
   inputs: ca (activates)
   Ca activates cam_ca [1].
- cmyc: level 1 if S_38 = 1; otherwise 0
   inputs: stat3_ta (activates)
   STAT3 activates cMYC [1].
- mk2: level 1 if S_40 = 1; otherwise 0
   inputs: p38 (activates)
   Mk2 is activated by p38 [1].
- akt: level 1 if S_70 = 1 and S_75 = 1 and S_52 = 1 and not (S_45 = 1 or S_54 = 1); otherwise 0
   inputs: pip3 (activates), mtorc2 (activates), phlpp (inhibits), pdk1 (activates), ship (inhibits)
   PDK1, mTORC2 and PIP3 are all required to activate Akt. PHLPP and SHIP are both inhibitors of Akt and are dominant over the activators [1].
- irs1_py: level 1 if not (S_32 = 1 or S_72 = 1 or S_12 = 1) or not (S_32 = 1 or S_12 = 1 or S_72 = 1); otherwise 0
   inputs: shp2 (inhibits), irs1_ps (inhibits), shp2_a (inhibits)
   IRS1_py is negatively inhibited by irs1_ps, shp2, and shp2_a. Each negative inhibitor is sufficient to deactivate irs1_py [1].
- rac1: level 1 if S_19 = 1; otherwise 0
   inputs: vav (activates)
   Vav activates Rac1 [1].
- shp2_a: level 1 if S_79 = 1 and S_32 = 1 and not (S_78 = 1 or S_85 = 1); otherwise 0
   inputs: shp2 (activates), ros (inhibits), gab1_mem_p (activates), sirp1a (inhibits)
   Gab1_mem_p and shp2 are both required to activate shp2_a. ROS and sirp1a are both negative regulators and are both dominant over the positive regulators [1].
- fkhr: level 1 if not (S_68 = 1) or not (S_68 = 1); otherwise 0
   inputs: akt (inhibits)
   Akt negatively regulates fkhr [1].
- jak1: level 1 if not (S_72 = 1 or S_57 = 1 or S_44 = 1 or S_32 = 1) or not (S_44 = 1 or S_32 = 1 or S_72 = 1 or S_57 = 1); otherwise 0
   inputs: socs3 (inhibits), shp2 (inhibits), shp2_a (inhibits), socs1 (inhibits)
   SH2, SH2_a, SOCS1 and SOCS3 are all negative regulators of JAK1 [1].
- pip3: level 1 if S_56 = 1 and not (S_5 = 1); otherwise 0
   inputs: pten (inhibits), pi3k (activates)
   PI3K activates PIP3, while PTEN inhibits PIP3 and is dominant over PI3K [1].
- gp80m_a: level 1 if S_50 = 1; otherwise 0
   inputs: il6 (activates)
   IL-6 is necessary to activate gp80m_a [1].
- raf1: level 1 if S_7 = 1; otherwise 0
   inputs: ras (activates)
   Ras activates Raf1 [1].
- gab1_mem_p: level 1 if S_49 = 1 and S_80 = 1; otherwise 0
   inputs: gab1_mem (activates), dum_gab1_kin_or_jak1_gab1_mem_p (activates)
   Gab1_mem_p is activated by the joint activity of gab1_mem and dum_gab1_kin_or_jak1_gab1_mem_p [1].
- dum_gab1_kin_or_jak1_gab1_mem_p: level 1 if S_74 = 1 or S_67 = 1; otherwise 0
   inputs: gab1_kin (activates), jak1 (activates)
   Gab1_kin or jak1 can each independently activate dum_gab1_kin_or_jak1_gab1_mem_p [1].
- stat1_ta: level 1 if S_46 = 1 and S_42 = 1 and not (S_61 = 1 or S_29 = 1); otherwise 0
   inputs: dum_pkcd_camk24_stat1_ta (activates), slim (inhibits), stat1_py (activates), pias1 (inhibits)
   Dum_pkcd_camk24_stat1_ta and stat1_py are both required for activation of stat1_ta. PIAS1 and SLIM are both inhibitors of stat1_ta both are dominant over the activators [1].
- bad: level 1 if not (S_68 = 1) or not (S_68 = 1); otherwise 0
   inputs: akt (inhibits)
   Akt inhibits BAD [1].
- gsk3: level 1 if not (S_68 = 1) or not (S_68 = 1); otherwise 0
   inputs: akt (inhibits)
   Akt inhibits gsk3 [1].

This is IL-6 Signalling (SBML model, repository sybila/biodivine-boolean-models).

Publication: PMID 21968890

The pro-inflammatory cytokines interleukin 1 (IL-1) and 6 (IL-6) are crucially involved in the regulation of a multitude of physiological processes, in particular coordinating the immune response upon bacterial infection and tissue injury. Both interleukins induce complex signalling cascades and trigger the production of mitogenic, pro-proliferative, anti-apoptotic, chemotactic, and pro-angiogenic factors thereby affecting the delicate balance between regenerationvs. invasive growth, tumourigenesis and metastasis. Moreover, several links to insulin resistance have been found within their associated signalling networks. Focusing on this from a systems biology perspective, we introduce comprehensive large-scale network models of IL-1 and IL-6 signalling which are based on a logical modelling approach and reflect the current biological knowledge. Theoretical network analysis enabled us to uncover general topological features and to make testable predictions on the stimulus-response behaviour of the networks. In this context, non-intuitive network-wide species dependencies as well as structures of regulatory feedback and feed-forward mechanisms could be characterised. By integrating high-throughput phosphoproteomic data from primary human hepatocytes we optimised the model structures to obtain models with high prediction accuracy for hepatocytes. Our model-based data analysis, for instance, suggested model modifications regarding (i) Akt contribution to IL-1-stimulated p38 MAPK activation and (ii) insignificant p38 MAPK activation in response to IL-6. In light of the presented results and in conjunction with the detailed model documentations, both models hold great potential for theoretical studies and practical applications. (part 3 of 3)